Gluconeogenesis in Bacillus cereus (strain B4264)

Class: Carbohydrate biosynthesis

Member: Phosphoenolpyruvate carboxykinase (ATP), gene pckA (BCB4264_A4879), UniProt B7H9C8, EC 4.1.1.49
  oxaloacetate + ATP = phosphoenolpyruvate + ADP + CO2 [RHEA:18617]
  Cofactors: Mn(2+)
  Location: Cytoplasm
  Evidence for the pathway: by sequence model
Member: Glucose-6-phosphate isomerase, gene pgi (BCB4264_A5030), UniProt B7HBD4, EC 5.3.1.9
  alpha-D-glucose 6-phosphate = beta-D-fructose 6-phosphate [RHEA:11816]
  Location: Cytoplasm
  Function: Catalyzes the reversible isomerization of glucose-6-phosphate to fructose-6-phosphate.
  Evidence for the pathway: by sequence model
Member: Triosephosphate isomerase, gene tpiA (BCB4264_A5251), UniProt B7HED4, EC 5.3.1.1
  D-glyceraldehyde 3-phosphate = dihydroxyacetone phosphate [RHEA:18585]
  Location: Cytoplasm
  Evidence for the pathway: by sequence model
